Organism: Bordetella bronchiseptica
Source: iPTMnet
Note: the organism is that of the substrates

Substrates (phosphorylation sites) (1):
- EL288_RS15900 (STAS domain-containing protein): S55 (UniProt); PMID 16077112

Enzyme: BtrW
